MMAA (HGNC:18871)
Organism: Homo sapiens
Type: Gene Ontology causal activity model
Gene products: MMAA

Activities:
1. molecular carrier activity, enabled by MMAA [PMID 31056463]
   input: cobamamide [PMID 31056463]
2. activity of MMAA [PMID 31056463]
   is causally upstream of or within cobalamin metabolic process [PMID 31056463]